Organism: not recorded

Reactions catalysed:
Adenosine triphosphate + D-Glucuronic acid => Adenosine diphosphate + D-Glucuronic acid 1-phosphate

Enzyme or complex: Glucuronokinase (Zgc:172049 protein, gkup, UniProt A8WFZ0)